Reaction: NADH + CO2 + H(+) + 2-Oxo-10-methylthiodecanoic acid = 3-(7'-Methylthio)heptylmalic acid + NAD(+)
Mass and charge balanced.
Compounds:
- NADH (MNXM10; chebi:57945), C21H27N7O14P2, charge -2, SMILES NC(=O)C1=CN([C@@H]2O[C@H](COP(=O)([O-])OP(=O)([O-])OC[C@H]3O[C@@H](N4C=NC5=C4N=CN=C5N)[C@H](O)[C@@H]3O)[C@@H](O)[C@H]2O)C=CC1
- CO2 (MNXM13; chebi:16526), CO2, charge 0, SMILES O=C=O
- H(+) (MNXM1; mnx:PROTON), H, charge 1, SMILES [H+]
- 2-Oxo-10-methylthiodecanoic acid (MNXM5486; chebi:80977), C11H20O3S, charge 0, SMILES CSCCCCCCCCC(=O)C(=O)O
- 3-(7'-Methylthio)heptylmalic acid (MNXM5508; chebi:80976), C12H22O5S, charge 0, SMILES CSCCCCCCCC(C(=O)O)C(O)C(=O)O
- NAD(+) (MNXM8; chebi:57540), C21H26N7O14P2, charge -1, SMILES NC(=O)C1=CC=C[N+]([C@@H]2O[C@H](COP(=O)([O-])OP(=O)([O-])OC[C@H]3O[C@@H](N4C=NC5=C4N=CN=C5N)[C@H](O)[C@@H]3O)[C@@H](O)[C@H]2O)=C1

The same reaction in each source database:
- KEGG: 3-(7'-Methylthio)heptylmalic acid + NAD+ <=> 2-Oxo-10-methylthiodecanoic acid + CO2 + NADH + H+
- MetaCyc: 3-[(7'-methylsulfanyl)heptyl]malate + NAD+ => 10-(methylsulfanyl)-2-oxodecanoate + CO2 + NADH
- ModelSEED: NAD + 3-(7'-Methylthio)heptylmalate = NADH + CO2 + 10-Methylthio-2-decanoic acid

Names: 3-(7'-methylthio)heptylmalate:NAD+ oxidoreductase (decarboxylating); 3-isopropylmalate dehydrogenase
EC numbers: 1.1.1.-; 1.1.1.85 (3-isopropylmalate dehydrogenase)
Source identifiers: KEGG R08646, MetaCyc RXNQT-4178, ModelSEED rxn43133
MetaNetX MNXR112165
